MNXR170277: cyclic bis(3'->5')diadenylate 3'-adenylylhydrolase

Reaction: 3',3'-c-di-AMP + H2O = H(+) + 5'-O-phosphonoadenylyl-(3'->5')-adenosine
Mass and charge balanced.
Compounds:
- 3',3'-c-di-AMP (MNXM103353; chebi:71500), C20H22N10O12P2, charge -2, SMILES NC1=C2N=CN([C@@H]3O[C@@H]4COP(=O)([O-])O[C@H]5[C@@H](O)[C@H](N6C=NC7=C(N)N=CN=C76)O[C@@H]5COP(=O)([O-])O[C@H]4[C@H]3O)C2=NC=N1
- H2O (WATER; mnx:WATER), H2O, charge 0, SMILES [H]O[H]
- H(+) (MNXM1; mnx:PROTON), H, charge 1, SMILES [H+]
- 5'-O-phosphonoadenylyl-(3'->5')-adenosine (MNXM588676; chebi:138171), C20H23N10O13P2, charge -3, SMILES NC1=C2N=CN([C@@H]3O[C@H](COP(=O)([O-])O[C@H]4[C@@H](O)[C@H](N5C=NC6=C(N)N=CN=C65)O[C@@H]4COP(=O)([O-])[O-])[C@@H](O)[C@H]3O)C2=NC=N1
EC numbers: 3.1.4.59 (cyclic-di-AMP phosphodiesterase); 3.1.4.f

The same reaction in each source database:
- KEGG R12345 (cyclic bis(3'->5')diadenylate 3'-adenylylhydrolase): Cyclic di-3',5'-adenylate + H2O <=> 5'-O-Phosphonoadenylyl-(3'->5')-adenosine
- MetaCyc RXN-19814: cyclic di-3',5'-adenylate + H2O => 5'-O-phosphonoadenylyl-(3'->5')-adenosine + H+
- Rhea 54420: 3',3'-c-di-AMP + H2O = 5'-O-phosphonoadenylyl-(3'->5')-adenosine + H(+)
- ModelSEED rxn45621: H2O + Cyclic di-3',5'-adenylate = H+ + 5'-O-phosphonoadenylyl-(3'->5')-adenosine
